Cell wall in an organism that the file does not name
Subsystem of Published model iCR744, a genome-scale metabolic model of an organism that the file does not name. It holds 1 reaction and 1 gene.
The model file names no subsystems; reactions are grouped by the subsystem or pathway that their identifiers have in BiGG, VMH, KEGG or MetaCyc, so a group may be only a fragment of its pathway.

reaction | equation | compartment | EC | gene rule | PMID
Hexosaminidase | chitob + h2o => 2 acgam | cytoplasm | 3.2.1.52 | Rfer_1754 | -